# Carboxylic acid transporter protein homolog (JEN1, YKL217W, UniProt P36035)

Organism: Saccharomyces cerevisiae S288C
Location: Membrane; Multi-pass membrane protein
General function: Involved in carbohydrate transmembrane transporter activity
Specific function: Essential to lactate transport

## Metabolites
Pyruvic acid; L-Lactic acid; D-Lactic acid; hydron

## Gene Ontology
Component: cell part; membrane part; intrinsic to membrane; integral to membrane
Function: substrate-specific transmembrane transporter activity; carbohydrate transmembrane transporter activity; transporter activity; transmembrane transporter activity
Process: transport; transmembrane transport; establishment of localization

## References
PMID 7941750, PMID 8196765, PMID 12872131, PMID 16847258, PMID 17761666